mouse Cfh PMID:30705315
Organism: Mus musculus
Type: Gene Ontology causal activity model
Gene products: Cfh

Activities:
1. activity of Cfh [mutant phenotype: PMID 30705315]
   is causally upstream of or within mitochondrial DNA metabolic process [mutant phenotype: PMID 30705315]

2. activity of Cfh [mutant phenotype: PMID 30705315]
   is causally upstream of or within mitochondrion organization [mutant phenotype: PMID 30705315]

3. activity of Cfh [mutant phenotype: PMID 30705315]
   is causally upstream of or within photoreceptor cell differentiation [mutant phenotype: PMID 30705315]

4. activity of Cfh [mutant phenotype: PMID 30705315]
   is causally upstream of or within, positive effect (+) retina development in camera-type eye [mutant phenotype: PMID 30705315]